Pathway figure: Combined inhibition of AKT/mTOR and MDM2 enhances Glioblastoma Multiforme cell apoptosis and differentiation of cancer stem cells
Paper: Combined inhibition of AKT/mTOR and MDM2 enhances Glioblastoma Multiforme cell apoptosis and differentiation of cancer stem cells. Simona Daniele, et al. Sci Rep. 2015;5:9956. PMC4404683, Figure 1

Caption: AKT/mTOR deactivation decreases MDM2 and p53 phosphorylation and increases stable p53, which triggers its downstream targets. Simultaneously, p53 may increase PTEN to suppress AKT activation further. FC85 inhibited both AKT (Ser473) and mTOR (Ser2448) phosphorylation. ISA27 dissociated the MDM2-p53 complex, thus re-activating p53. The combined therapy with FC85+ISA27 more efficiently re-activated the p53 pathway, producing a synergic effect on the inhibition of GBM cell viability; most importantly, the simultaneous inhibition of AKT/mTOR and of the MDM2-p53 complex led to a synergic effect in triggering cellular differentiation/apoptosis of GSC subpopulation. (b) The design of FC85 starting from the general structure of OXIDs. (c) The synthetic procedure for the preparation of FC85.
